Compound: L-Lysyl-[L-lysyl-carrier protein]
KEGG compound C23045

Reactions
2 (3R)-3-Isocyanobutanoyl-[acyl-carrier protein] + L-Lysyl-[L-lysyl-carrier protein] + 2 NADPH <=> (3R)-N-[(2S)-1-Hydroxy-6-[(3R)-3-isocyanobutanamido]hexan-2-yl]-3-isocyanobutanamide + [L-Lysyl-carrier protein] + 2 Acyl-carrier protein + 2 NADP+ (R13508, EC 2.3.1.329)
ATP + L-Lysine + [L-Lysyl-carrier protein] <=> AMP + Diphosphate + L-Lysyl-[L-lysyl-carrier protein] (R13534, EC 6.2.1.77)
(L-Lysyl)adenylate + [L-Lysyl-carrier protein] <=> AMP + L-Lysyl-[L-lysyl-carrier protein] (R13536, EC 6.2.1.77)
